CPD-8630 (cpd25368) in ModelSEED biochemistry

formula C5H8O12P3R2, charge -3; SMILES *[C@@H]1O[C@H](COP(=O)([O-])OP(=O)([O-])O)[C@@H](OP(*)(=O)[O-])[C@H]1O

Synonyms: a diphospho-5'-purine-3'-[mRNA]

MetaCyc CPD-8630

Formed in:
- H2O + m7G5-pppR-mRNAs <=> H+ + 7-Methylguanosine 5'-phosphate + CPD-8630 (rxn41044, EC 3.6.1.59)
- H2O + 5-ppp-Pur-mRNA <=> Phosphate + H+ + CPD-8630 (rxn41052, EC 3.1.3.33)
Consumed in:
- GTP + CPD-8630 <=> PPi + H+ + CPD-8631 (rxn20213, EC 2.7.7.50)
- GTP + CPD-8630 <=> PPi + H+ + G5-pppR-mRNAs (rxn40492, EC 2.7.7.50)